A KEGG ortholog group

## Pathways
  Cytokine-cytokine receptor interaction (map04060)
  IL-17 signaling pathway (map04657)
  Th17 cell differentiation (map04659)
  Alcoholic liver disease (map04936)
  Inflammatory bowel disease (map05321)
  Rheumatoid arthritis (map05323)

## Functional classification
  KEGG Orthology (KO) > Brite Hierarchies > Protein families: signaling and cellular processes > Cytokines and neuropeptides
  Cytokines and neuropeptides > Cytokines > Interleukins

This ortholog is interleukin 17A.
KEGG ortholog K05489
Symbol: IL17A, CTLA8

## Genes in model organisms
  Homo sapiens (human): IL17A
  Mus musculus (house mouse): Il17a
  Rattus norvegicus (rat): Il17a

## References
  Dominguez-Villar M and Hafler DA. Immunology. An innate role for IL-17. Science 332:47-8 (2011) doi:10.1126/science.1205311
  Fossiez F et al. T cell interleukin-17 induces stromal cells to produce proinflammatory and hematopoietic cytokines. J Exp Med 183:2593-603 (1996) PMID:8676080
